Pathway figure: Major pathways of ER stress-induced apoptosis
Paper: The essential biology of the endoplasmic reticulum stress response for structural and computational biologists. Sadao Wakabayashi, et al. Comput Struct Biotechnol J. 2013;6:e201303010. PMC3962220, F8
Automatic matches of the figure's words to Homo sapiens gene names (unchecked): TRAF2, MAPK10, MAPK8, MAPK9, DDIT3, ERN1, EIF2AK3, ATF4, MAP3K5

Caption: Major pathways of ER stress-induced apoptosis. ER stress induces apoptosis through various pathways, including transcriptional induction of CHOP by the PERK and ATF6 pathways, the IRE1-TRAF2 pathway and the caspase-12 pathway.
